Glycerophospholipid metabolism in Methanothermobacter marburgensis (strain ATCC BAA-927 / DSM 2133 / JCM 14651 / NBRC 100331 / OCM 82 / Marburg) (Methanobacterium thermoautotrophicum)

Class: Membrane lipid metabolism

Member: Geranylgeranylglyceryl phosphate synthase, gene MTBMA_c09410, UniProt P0C882, EC 2.5.1.41
  sn-glycerol 1-phosphate + (2E,6E,10E)-geranylgeranyl diphosphate = sn-3-O-(geranylgeranyl)glycerol 1-phosphate + diphosphate [RHEA:23404] PMID:11732904
  Cofactors: Mg(2+)
  Regulation: Inhibited by EDTA in vitro.
  Location: Cytoplasm
  Evidence for the pathway: by sequence model
